Enalapril Metabolism Pathway
Source: PathBank, through Pathway Commons. Organism: Homo sapiens.
Pathway Commons derived these pairs by rule from the database's reactions. Any PMIDs belong to those reactions, and may not test the pair.

Binary relations derived from the pathway's reactions:
- enalapril is used to produce enalaprilat dihydrate.

Genes (0): 
Small molecules (2): enalapril; enalaprilat dihydrate